Pathway figure: Effect of Spermidine on Biofilm Formation in Escherichia coli K-12
Paper: Effect of Spermidine on Biofilm Formation in Escherichia coli K-12. Kullathida Thongbhubate, et al. J Bacteriol. 2021 May;203(10):e00652-20. PMC8088603, F1

Caption: Biosynthetic pathway of polyamines in E. coli K-12. Putrescine is synthesized through two pathways: generated from ornithine by ornithine decarboxylase (SpeC and SpeF) or from arginine by the sequential reactions of arginine decarboxylase (SpeA and AdiA) and agmatinase (SpeB). Since SpeB is the only agmatinase in E. coli, ΔspeB strains cannot make putrescine even when AdiA is present. Both SpeF and AdiA are activated only at low pH. In fact, we did not observe agmatine accumulation in the cells in this study. Spermidine is synthesized from putrescine through a SpeD-SpeE-dependent mechanism, and cadaverine is synthesized from lysine by lysine decarboxylase (CadA and LdcC) or SpeC. Spermidine acetyltransferase (SpeG) and glutathionylspermidine synthetase/amidase (Gss) convert spermidine to acetylspermidine and glutathionylspermidine, respectively. The AdiC antiporter takes up extracellular arginine and excretes intracellular agmatine into the medium. Spermidine is excreted by the MdtJI transporter and imported by the PotABCD spermidine-preferential ATP-binding cassette transporter.
